sulfate reduction (BRENDA pathway; reactions matched in BKMS-react)

- adenylyl-sulfate reductase (thioredoxin) (EC 1.8.4.10) [Bacillus subtilis subsp. subtilis str. 168 cysH, cysH1]; adenylyl-sulfate reductase (glutathione) (EC 1.8.4.9) [Arabidopsis thaliana APR1, APR2, APR3]; adenylyl-sulfate reductase (EC 1.8.99.2): AMP + sulfite + glutathione disulfide = adenylyl sulfate + 2 glutathione
   note: natural substrates
   ids: KEGG R05717; MetaCyc 1.8.4.9-RXN; SABIO-RK 5311; BRENDA BR29461
- assimilatory sulfite reductase (ferredoxin) (EC 1.8.7.1) [Arabidopsis thaliana SIR]: hydrogen sulfide + 3 oxidized ferredoxin + 3 H2O = sulfite + 3 reduced ferredoxin + 6 H+
   note: natural substrates
   ids: KEGG R00859; MetaCyc SULFITE-REDUCTASE-FERREDOXIN-RXN; SABIO-RK 1195; BRENDA BR40346,BS461616
- sulfoacetaldehyde acetyltransferase (EC 2.3.3.15): acetyl phosphate + sulfite = 2-sulfoacetaldehyde + phosphate
   note: Xsc, gb:AF305552; natural substrates
   ids: KEGG R05651; MetaCyc RXN-2364; BRENDA BR47451
- sulfhydrogenase (EC 1.12.98.4); hydrogen:sulfur oxidoreductase (EC 1.12.98.B1); hydrogenase (acceptor) (EC 1.12.99.6) [Escherichia coli K-12 hyaB, hybC, hyaA, hybO]: H2 + sulfur = H2S
   note: natural substrates
   ids: MetaCyc H2SOXIREDPYRO-RXN; BRENDA BR50566
- phosphoadenylyl-sulfate reductase (thioredoxin) (EC 1.8.4.8) [Saccharomyces cerevisiae S288C MET16; Escherichia coli K-12 cysH]: adenosine 3',5'-bisphosphate + sulfite + thioredoxin disulfide = 3'-phosphoadenylyl sulfate + thioredoxin
   note: natural substrates, generic
   ids: KEGG R02021; MetaCyc 1.8.4.8-RXN; BRENDA BR15888
- adenylyl-sulfate reductase (EC 1.8.99.2): AMP + sulfite + acceptor = adenylyl sulfate + reduced acceptor
   note: natural substrates, generic
   ids: KEGG R00860; BRENDA BR36969
- sulfite dehydrogenase (cytochrome) (EC 1.8.2.1); sulfite oxidase (EC 1.8.3.1) [Homo sapiens SUOX; Mus musculus Suox; Arabidopsis thaliana SOX]: sulfite + 2 ferricytochrome c + H2O = sulfate + 2 ferrocytochrome c + 2 H+
   note: natural substrates
   ids: KEGG R00528; SABIO-RK 946; BRENDA BR36974
- adenylyl-sulfate kinase (EC 2.7.1.25) [Homo sapiens PAPSS1, PAPSS2; Mus musculus Papss1, Papss2; Saccharomyces cerevisiae S288C MET14; Escherichia coli K-12 cysC; Arabidopsis thaliana APK1, APK2, APK3, APK4; Bacillus subtilis subsp. subtilis str. 168 cysC, yisZ]: ATP + adenylyl sulfate = ADP + 3'-phosphoadenylyl sulfate
   note: natural substrates
   ids: KEGG R00509; MetaCyc ADENYLYLSULFKIN-RXN; SABIO-RK 237; BRENDA BR47764
- sulfite oxidase (EC 1.8.3.1) [Homo sapiens SUOX; Mus musculus Suox; Arabidopsis thaliana SOX]: sulfite + O2 + H2O = sulfate + H2O2
   note: natural substrates
   ids: KEGG R00533; MetaCyc SULFITE-OXIDASE-RXN; BRENDA BR36932
- sulfate adenylyltransferase (EC 2.7.7.4) [Homo sapiens PAPSS1, PAPSS2; Mus musculus Papss1, Papss2; Saccharomyces cerevisiae S288C MET3; Escherichia coli K-12 cysD, cysN; Arabidopsis thaliana APS1, APS2, APS3, APS4; Bacillus subtilis subsp. subtilis str. 168 sat, yitA]: ATP + sulfate = diphosphate + adenylyl sulfate
   note: natural substrates
   ids: KEGG R00529; MetaCyc SULFATE-ADENYLYLTRANS-RXN; SABIO-RK 947; BRENDA BR47884
- sulfate adenylyltransferase (ADP) (EC 2.7.7.5) [Saccharomyces cerevisiae S288C APA1, APA2; Arabidopsis thaliana HINT4]: ADP + sulfate = phosphate + adenylyl sulfate
   note: natural substrates
   ids: KEGG R00530; MetaCyc SULFATE-ADENYLYLTRANSFERASE-ADP-RXN; BRENDA BR47891
- assimilatory sulfite reductase (NADPH) (EC 1.8.1.2) [Saccharomyces cerevisiae S288C MET10, MET5; Escherichia coli K-12 cysI, cysJ; Bacillus subtilis subsp. subtilis str. 168 cysI, cysJ]: hydrogen sulfide + 3 NADP+ + 3 H2O = sulfite + 3 NADPH + 3 H+
   note: natural substrates
   ids: KEGG R00858; MetaCyc SULFITE-REDUCT-RXN; BRENDA BR36931
- sulfur oxygenase/reductase (EC 1.13.11.55): 4 sulfur + 4 H2O + O2 = 2 hydrogen sulfide + 2 sulfite
   note: natural substrates
   ids: KEGG R07365; MetaCyc 1.13.11.55-RXN; BRENDA BR48661
- NAD(P)H sulfur oxidoreductase (CoA-dependent) (EC 1.8.1.18); ferredoxin hydrogenase (EC 1.12.7.2): hydrogen sulfide + NADP+ = sulfur + NADPH + H+
   note: natural substrates
   ids: MetaCyc RXN-14537; BRENDA BR50615
- NAD(P)H sulfur oxidoreductase (CoA-dependent) (EC 1.8.1.18): hydrogen sulfide + NAD+ = sulfur + NADH + H+
   note: natural substrates
   ids: MetaCyc RXN-14537_WOP; BRENDA BR50615_WOP
- persulfide dioxygenase (EC 1.13.11.18) [Homo sapiens ETHE1; Mus musculus Ethe1; Arabidopsis thaliana GLY3]: sulfur + O2 + H2O = sulfite
   note: natural substrates
   ids: BRENDA BS288973
Gene names in square brackets are Swiss-Prot proteins with that EC number.